LRRC39 (Homo sapiens): relations recorded in Comparative Toxicogenomics Database

LRRC39 is affected by Lasiocarpine [PMID 32234424]; N(alpha)-methyl-L-tryptophan [PMID 22595364, 31054353]; Resveratrol [PMID 23557933]; acrylamide [PMID 30807115, 32763439]; aflatoxin B1 [PMID 27153756]; coumarin [PMID 35688186]; doxorubicin [PMID 29803840]; pentanal [PMID 26079696]; sodium arsenite [PMID 29301061].